Reaction: Keratan sulfate I, degradation product 25 + sulfate = Keratan sulfate I, degradation product 24 + H2O
Not balanced or not checked.
Compounds:
- Keratan sulfate I, degradation product 25 (MNXM11987; biggM:ksi_deg25)
- sulfate (MNXM58; chebi:16189), O4S, charge -2, SMILES O=S(=O)([O-])[O-]
- Keratan sulfate I, degradation product 24 (MNXM8794; biggM:ksi_deg24)
- H2O (WATER; mnx:WATER), H2O, charge 0, SMILES [H]O[H]

The same reaction in each source database:
- BiGG: H+ + Keratan sulfate I, degradation product 25 + Sulfate = H2O H2O + Keratan sulfate I, degradation product 24

Names: N-acetylglucosamine-6-sulfatase, lysosomal

Source identifiers: BiGG S6TASE17ly
MetaNetX MNXR104216
